Isotretinoin
organism not stated, Comparative Toxicogenomics Database, MeSH D015474

Isotretinoin results in increased expression of protein:
- CSF2, IL1B, IL2, IL6, TIMP1, TNF (PMID 19066126)

Isotretinoin results in increased expression of:
- FOXO1, FOXO3, TNFSF10, TP53 (PMID 34224824)

Interactions in context:
- 1,4-bis(2-(3,5-dichloropyridyloxy))benzene promotes the reaction [[Isotretinoin co-treated with RXRA protein co-treated with NR1I3 protein] results in increased expression of CYP3A4 mRNA] (PMID 19686701)
- [Isotretinoin co-treated with RXRA protein co-treated with NR1I3 protein] results in increased expression of CYP3A4 mRNA (PMID 19686701)
- Isotretinoin promotes the reaction [[1,4-bis(2-(3,5-dichloropyridyloxy))benzene co-treated with RXRA protein co-treated with NR1I3 protein] results in increased expression of CYP3A4 mRNA] (PMID 19686701)
- Isotretinoin promotes the reaction [[RXRA protein co-treated with NR1I3 protein] results in increased expression of CYP3A4 mRNA] (PMID 19686701)
- Isotretinoin promotes the reaction [[RXRG protein co-treated with NR1I3 protein] results in increased expression of CYP3A4 mRNA] (PMID 19686701)

Effects on cell and tissue processes:
- Isotretinoin results in decreased cell population proliferation, in Endothelial Cells (PMID 19066126)
- Isotretinoin results in increased positive regulation of apoptotic process, in Granulosa Cells (PMID 34224824)
- Isotretinoin results in increased positive regulation of apoptotic process, in Sebaceous Glands, Epithelial Cells (PMID 34224824)
